Reaction: S-adenosyl-L-homocysteine + Unknown = (S)-S-adenosyl-L-methionine + 2-methylbutanedioic acid
Not balanced or not checked.

The same reaction in each source database:
- SABIO-RK: S-Adenosyl-L-methionine + Methylsuccinate = Unknown + S-Adenosyl-L-homocysteine

Names: trans-aconitate 2-methyltransferase; trans-aconitate 3-methyltransferase
EC numbers: 2.1.1.144 (trans-aconitate 2-methyltransferase); 2.1.1.145 (trans-aconitate 3-methyltransferase)
Source identifiers: SABIO-RK 15137
MetaNetX MNXR172910
